N-Carbamoylsarcosine
KEGG compound C01043

Properties
* Formula: C4H8N2O3
* Exact mass: 132.0535
* Mol weight: 132.12

Reactions
* N-Carbamoylsarcosine + H2O <=> Sarcosine + CO2 + Ammonia (R01563, EC 3.5.1.59)
* ATP + N-Methylhydantoin + 2 H2O <=> ADP + Orthophosphate + N-Carbamoylsarcosine (R03187, EC 3.5.2.14)

Pathways
* Arginine and proline metabolism (map00330)
* Metabolic pathways (map01100)

Cross-references
* PubChem: 4285
* ChEBI: 15737
* PDB-CCD: CMS[PDBj]
